Pathway figure: BDNF/TrkB signaling convergence on the MAP kinase pathway is implicated in both synaptic plasticity and learning and memory
Paper: From Acquisition to Consolidation: On the Role of Brain-Derived Neurotrophic Factor Signaling in Hippocampal-Dependent Learning. William J. Tyler, et al. Learn Mem. ;9(5):224-237. PMC2806479, F2

Caption: BDNF/TrkB signaling convergence on the MAP kinase pathway is implicated in both synaptic plasticity and learning and memory. The figure summarizes the evidence that BDNF is released from, and acts on, both pre- and postsynaptic compartments. BDNF has been repeatedly shown to enhance the release of the neurotransmitter glutamate from presynaptic nerve terminals. Postsynaptically, BDNF has been shown to phosphorylate some subunits of NMDA receptors. Following the binding of BDNF to the TrkB receptor, the signaling cascade converges on the MAP kinase pathway through the activation of ERK. Phosphorylated ERK then activates one or more of several targets such as CREB, other immediate early genes (IEG), cytoskeletal elements, protein synthesis, and/or voltage- and ligand-gated ion channels. The MAP kinase pathway has been shown to have a clear role in learning and memory (for review, see ). (LDCV) Large dense core vesicle; (BDNF) brain-derived neurotrophic factor; (DV) docked vesicle; (Glu) glutamate; (NT) neurotrophin; (Pre) presynaptic terminal; (Post) postsynaptic spine; (NMDA) N-methyl-D-aspartate; (TrkB) tyrosine kinase B receptor; (IP3) inositoltriphosphate; (CaMKK) calcium calmodulin kinase kinase; (CaMKIV) calcium calmodulin kinase 4; (CREB) cyclic AMP response element-binding protein; (IEG) immediate early gene; (ERK) extracellular signal-regulated kinase; (MAPK) mitogen-activated protein kinase; (MEK) MAPK kinase; (PLC-γ) phospholipase C-γ; (mRNA) messenger RNA; (Raf) proto-oncogenic serine/threonine protein kinase; (Ras) rat sarcoma proto-oncogenic G-protein; (Grb2) growth factor receptor-bindingprotein 2; (SH-2) src homology domain 2; (SHC) SH-2-containingprotein; (SOS) nucleotide exchange factor son of sevenless.
